Pathway figure: Bile acids in glucose metabolism and insulin signalling — mechanisms and research needs
Paper: Bile acids in glucose metabolism and insulin signalling — mechanisms and research needs. Tiara R. Ahmad, et al. Nat Rev Endocrinol. ;15(12):701-712. PMC6918475, F1
Text mining of the figure suggests these Homo sapiens genes: GCA, CYP7A1, CYP8B1, TAM, BAS
Text mining of the figure suggests these Mus musculus genes: Gca, Cyp7a1, Cyp8b1, Bmca, Bas

Caption: a | Bile acid (BA) synthesis occurs only in the liver. In the classic pathway of BA synthesis, cholesterol is hydroxylated in the 7α position by the enzyme CYP7A1. Alternatively, cholesterol is first converted to an oxysterol prior to being 7α-hydroxylated by the enzymes CYP7B1 or CYP39A1. These oxysterols can arise in the liver, through the enzyme CYP27A1, or they can arise in other cells — such as macrophages via CYP27A1 or brain via CYP46A1 — then travel to the liver. After the initial step, which is considered rate-limiting, over a dozen enzymatic reactions proceed to generate the primary BA molecule chenodeoxycholic acid (CDCA). An intermediate in BA synthesis, 7α-hydroxy-4-cholesten-3-one, can undergo 12α-hydroxylation by the enzyme CYP8B1 and subsequently proceed through the additional steps. This process results in the generation of the second primary BA found in humans, cholic acid (CA). BAs are conjugated to an amino acid such as glycine (G) and secreted into the bile. BAs enter the duodenum directly or are stored in the gallbladder until postprandial gallbladder contraction. Most BAs are reabsorbed from the terminal ileum by the active transporter apical sodium-dependent bile acid transporter (ASBT). A minor fraction travel into the colon where they can be deconjugated and dehydroxylated by gut microorganisms, producing BAs that can be passively absorbed. From the portal vein, BAs are efficiently taken up into hepatocytes and recycled. A small fraction enter the systemic circulation. b | The major BA species found in humans and mice. c | Schematic demonstrating the amphipathic nature of BAs. *αMCA, βMCA and ωMCA are abundant in mice and rats but not humans.
